# DCI
KEGG compound C11772
Also called: Dichloroisoproterenol

[Properties]
  Formula: C11H15Cl2NO
  Exact mass: 247.0531
  Mol weight: 248.15

[Pathways]
  beta-Adrenergic receptor agonists/antagonists (map07214)

[Cross-references]
  CAS: 59-61-0
  PubChem: 13936
  ChEBI: 4285
  J-GLOBAL: J4.793G
